# hsa-miR-4507

Organism: Homo sapiens
Source: miRTarBase
Content: experimentally tested microRNA to target interactions; genes are those of the organism named

Weak evidence from HITS-CLIP, PMID 19536157 (4):
DLC1, DSTYK, LOXL2, RPTN

Weak evidence from HITS-CLIP, PMID 23313552 (4):
PTPN14 NFYA SCAMP3 ATXN2

Weak evidence from HITS-CLIP, PMID 23824327 (23):
- SLC22A3 (solute carrier family 22 member 3)
- TIMELESS (timeless circadian regulator)
- ZFP14 (ZFP14 zinc finger protein)
- HM13 (histocompatibility minor 13)
- SIX1 (SIX homeobox 1)
- LINC00632 (long independently transcribed non-coding RNA 632)
- ERGIC2 (ERGIC and golgi 2)
- RAB3IP (RAB3A interacting protein)
- SERPING1 (serpin family G member 1)
- PRR11 (proline rich 11)
- DCAF5 (DDB1 and CUL4 associated factor 5)
- SACK1D (scaffolding CK1 anchoring protein D)
- CORO2A (coronin 2A)
- MED7 (mediator complex subunit 7)
- ANKS4B (ankyrin repeat and sterile alpha motif domain containing 4B)
- TECPR2 (tectonin beta-propeller repeat containing 2)
- RIOK3 (RIO kinase 3)
- SLFN12L (schlafen family member 12 like)
- TRPM7 (transient receptor potential cation channel subfamily M member 7)
- SLC1A5 (solute carrier family 1 member 5)
- NUP93 (nucleoporin 93)
- VIPR1 (vasoactive intestinal peptide receptor 1)
- NOM1 (nucleolar protein with MIF4G domain 1)

Weak evidence from HITS-CLIP, PMID 27418678 (2):
- PPM1N (protein phosphatase, Mg2+/Mn2+ dependent 1N (putative))
- ISY1 (ISY1 spliceosome associated protein)

Weak evidence from PAR-CLIP, PMID 20371350 (3):
SDCBP, SURF4, H1-6

Weak evidence from PAR-CLIP, PMID 21572407 (3):
ARF1, CNNM2, TPRG1L

Weak evidence from PAR-CLIP, PMID 22012620 (1):
CCDC117

Weak evidence from PAR-CLIP, PMID 22100165 (1):
- MAPRE2 (microtubule associated protein RP/EB family member 2)

Weak evidence from PAR-CLIP, PMID 23446348 (13):
H1-2, H1-4, H2BC1, H2BC13, H2BC26, H2BC3, H2BC6, H2BC9, H3C2, H3C4, HNRNPUL1, HOXC8, TXNIP

Weak evidence from PAR-CLIP, PMID 23592263 (10):
- PITPNM3 (PITPNM family member 3)
- PPP6R1 (protein phosphatase 6 regulatory subunit 1)
- AGO2 (argonaute RISC catalytic component 2)
- BAK1 (BCL2 antagonist/killer 1)
- MEIS3P1 (Meis homeobox 3 pseudogene 1)
- LCORL (ligand dependent nuclear receptor corepressor like)
- SETD1B (SET domain containing 1B, histone lysine methyltransferase)
- RDH10 (retinol dehydrogenase 10)
- EIF1AD (eukaryotic translation initiation factor 1A domain containing)
- IRF2BP2 (interferon regulatory factor 2 binding protein 2)

Weak evidence from PAR-CLIP, PMID 26701625 (2):
PEA15, PTMA
